Reaction: Taurine + Choloyl-CoA <-> Coenzyme A + Taurocholate (SABIO-RK)

Bos taurus: bile acid-CoA:amino acid N-acyltransferase (EC 2.3.1.65). Source: Purification and characterization of cholyl-CoA: taurine N-acetyltransferase from the liver of domestic fowl (Gallus gallus) (PMID 7306052).
  Taurine + Choloyl-CoA => Coenzyme A + Taurocholate; tissue liver; rate law Ping Pong Bi Bi; pH 8, 30 °C; concentration(Taurine) 0 to 0.05 M, Km(Taurine) 0.0065 M, Km(Choloyl-CoA) 7e-06 M, concentration(Choloyl-CoA) 0 to 8e-05 M
Bos taurus: bile acid-CoA:amino acid N-acyltransferase (EC 2.3.1.65). Source: Kinetic characterization of cholyl-CoA glycine-taurine N-acyltransferase from bovine liver (PMID 7372637).
  Choloyl-CoA + Taurine => Coenzyme A + Taurocholate; tissue liver; pH 8, 30 °C; Km(Taurine) 6.7e-06 M
Gallus gallus: bile acid-CoA:amino acid N-acyltransferase (EC 2.3.1.65). Source: Purification and characterization of cholyl-CoA: taurine N-acetyltransferase from the liver of domestic fowl (Gallus gallus) (PMID 7306052).
  Choloyl-CoA + Taurine => Coenzyme A + Taurocholate; tissue liver; rate law Ping Pong Bi Bi; concentration(Taurine) 0 to 0.025 M, Km(Taurine) 0.004 M, concentration(Choloyl-CoA) 0 to 4.2e-05 M, Km(Choloyl-CoA) 9e-06 M, Vmax 0.0003833 mol s^-1 g^-1
Homo sapiens: bile acid-CoA:amino acid N-acyltransferase (EC 2.3.1.65).
  Taurine + Choloyl-CoA => Taurocholate + Coenzyme A; rate law Michaelis-Menten; pH 8, 37 °C; Km(Taurine) 0.0022 M, concentration(Taurine) 0 to 0.02 M, Vmax 4.067e-07 mol s^-1 g^-1, concentration(Choloyl-CoA) 0.0002 to 0.0003 M, concentration(unknown compound) 0.12 mg/ml
Homo sapiens: bile acid-CoA:amino acid N-acyltransferase (EC 2.3.1.65), BAAT (Q14032). Source: Subcellular organization of bile acid amidation in human liver: a key issue in regulating the biosynthesis of bile salts (PMID 10884298).
  Taurine + Choloyl-CoA => Taurocholate + Coenzyme A; tissue liver; rate law Michaelis-Menten; pH 8, 37 °C; concentration(unknown compound) 0.2 mg/ml, concentration(Taurine) 0 to 0.02 M, concentration(Choloyl-CoA) 0.0002 to 0.0003 M, Vmax 2.283e-07 mol s^-1 g^-1, Km(Taurine) 0.005 M
Homo sapiens: bile acid-CoA:amino acid N-acyltransferase (EC 2.3.1.65), BAAT (Q14032). Source: Purification and characterization of bile acid-CoA:amino acid N-acyltransferase from human liver (PMID 2037576).
  Choloyl-CoA + Taurine => Taurocholate + Coenzyme A; tissue liver; rate law Michaelis-Menten; pH 8.4, 37 °C; concentration(Choloyl-CoA) 0.00115 M, Km(Taurine) 0.0011 M, Vmax 5.5e-06 mol s^-1 g^-1, concentration(Taurine) 0.00025 to 0.01 M
Homo sapiens: bile acid-CoA:amino acid N-acyltransferase (EC 2.3.1.65), BAAT (Q14032). Source: Purification and characterization of amino-acid N-choloyltransferase from human liver (PMID 6884990).
  Taurine + Choloyl-CoA => Taurocholate + Coenzyme A; tissue liver; rate law Michaelis-Menten; pH 7, 37 °C; Vmax 1.39e-05 katal g^-1, concentration(Taurine) 0 to 0.04 M, concentration(Choloyl-CoA) 0.0001 M, Km(Taurine) 0.0006 M
  Choloyl-CoA + Taurine => Coenzyme A + Taurocholate; tissue liver; rate law Michaelis-Menten; pH 7, 37 °C; Km(Choloyl-CoA) 8.7e-05 M, concentration(Choloyl-CoA) 0 to 0.0001 M, concentration(Taurine) 0.04 M, Vmax 1.39e-05 katal g^-1
Homo sapiens: bile acid-CoA:amino acid N-acyltransferase (EC 2.3.1.65), BAAT (Q14032). Source: Glycine and taurine conjugation of bile acids by a single enzyme. Molecular cloning and expression of human liver bile acid CoA:amino acid N-acyltransferase (PMID 8034703).
  Choloyl-CoA + Taurine => Taurocholate + Coenzyme A; tissue liver; recombinant; pH 8.4, 37 °C; concentration(Choloyl-CoA) 0.00115 M, concentration(Taurine) 0.0001 to 0.02 M, Km(Taurine) 0.0018 ± 0.0001 M
Mus musculus: bile acid-CoA:amino acid N-acyltransferase (EC 2.3.1.65), Baat (Q91X34). Source: Cloning, expression, and chromosomal localization of mouse liver bile acid CoA:amino acid N-acyltransferase (PMID 9215542).
  Taurine + Choloyl-CoA => Coenzyme A + Taurocholate; tissue liver; recombinant; pH 8.4, 37 °C; Km(Taurine) 0.0019 ± 0.0001 M, concentration(Choloyl-CoA) 0.00115 M
Rattus norvegicus: bile acid-CoA:amino acid N-acyltransferase (EC 2.3.1.65).
  Taurine + Choloyl-CoA => Coenzyme A + Taurocholate; rate law Michaelis-Menten; pH 7.2, 30 °C; Km(Choloyl-CoA) 1e-05 M, Vmax 6.817e-05 mol s^-1 g^-1, concentration(Choloyl-CoA) 1e-05 to 0.0001 M, concentration(Taurine) 0.02 M
Rattus norvegicus: bile acid-CoA:amino acid N-acyltransferase (EC 2.3.1.65), Baat (Q63276). Source: Rat liver bile acid CoA:amino acid N-acyltransferase: expression, characterization, and peroxisomal localization (PMID 12951368).
  Choloyl-CoA + Taurine => Coenzyme A + Taurocholate; tissue liver; rate law Michaelis-Menten; recombinant; pH 8.4, 37 °C; concentration(unknown compound) 0.001 mg/ml, concentration(Taurine) 0.0001 to 0.02 M, concentration(Choloyl-CoA) 0.00115 M, Km(Taurine) 0.002 ± 0.0001 M